2-C-methyl-D-erythritol 4-phosphate cytidylyltransferase (gene ISPD, UniProt Q5PEG1, HMDBP12191); also called 4-diphosphocytidyl-2C-methyl-D-erythritol synthase, MEP cytidylyltransferase, MCT

Organism: Salmonella enterica subsp. enterica serovar Paratyphi A str. ATCC 9150
EC: 2.7.7.60
Specific function: Catalyzes the formation of 4-diphosphocytidyl-2-C-methyl-D-erythritol from CTP and 2-C-methyl-D-erythritol 4-phosphate (MEP).
Domains: IspD (PF01128)

Pathways:
Biosynthesis of secondary metabolites (map01110); isopentenyl diphosphate biosynthesis via DXP pathway; Terpenoid backbone biosynthesis (map00900)

Associated metabolites:
2-C-Methyl-D-erythritol

Gene Ontology:
Biological process: terpenoid biosynthetic process; isopentenyl diphosphate biosynthetic process, methylerythritol 4-phosphate pathway
Molecular function: 2-C-methyl-D-erythritol 4-phosphate cytidylyltransferase activity

References:
PMID 15531882